Biliverdine
Homo sapiens, Comparative Toxicogenomics Database, MeSH D001664

Biliverdine results in decreased susceptibility to protein:
- IL18 (PMID 18215737)

Interactions in context:
- Biliverdine inhibits the reaction [IL18 protein results in decreased phosphorylation of AKT1 protein] (PMID 18215737)
- [CYP2A6 protein results in increased oxidation of Bilirubin] which results in increased chemical synthesis of Biliverdine (PMID 22465937)
- Biliverdine inhibits the reaction [IL18 protein results in increased expression of PTEN protein] (PMID 18215737)
- Biliverdine inhibits the reaction [SLCO1B1 protein results in increased import of estradiol-17 beta-glucuronide] (PMID 19560444)

Effects on cell and tissue processes:
- Biliverdine results in decreased cell population proliferation, in MCF-7 Cells (PMID 24211270)
- [bisphenol A affects heme metabolic process] which results in increased abundance of Biliverdine, in Plasma (PMID 29627605)
